integral membrane protein 2A
KEGG ortholog K18241
Symbol: ITM2A

Functional classification
  KEGG Orthology (KO) > Not Included in Pathway or Brite > Unclassified: signaling and cellular processes > Structural proteins

Genes in model organisms
  Homo sapiens (human): ITM2A
  Mus musculus (house mouse): Itm2a
  Rattus norvegicus (rat): Itm2a

References
  Lagha M et al. Itm2a is a Pax3 target gene, expressed at sites of skeletal muscle formation in vivo. PLoS One 8:e63143 (2013) PMID:23650549
